EC 1.2.3.1: aldehyde oxidase (BRENDA) (part 8 of 10)
Reaction: an aldehyde + H2O + O2 = a carboxylate + H2O2

Protein in Arabidopsis thaliana: studied in [Bittner 2001, Ibdah 2009]; Ler wild type [Seo 2000]; AAO4 (Q7G191), AAO2 (Q7G192), AAO1 (Q7G193) [Garattini 2008]; AAO4 (Q7G191) [Srivastava 2017]
Natural substrates and products in Arabidopsis thaliana: abscisic aldehyde + H2O + O2 -> abscisic acid + H2O2 (four aldehyde oxidases are known that have varying affinities to abscisic aldehyde. AOdelta, endcoded by AAO3 specifically catalyses this step in rosette leaves) [Bittner 2001, Seo 2000]
Substrates and products in Arabidopsis thaliana: indole 3-carbaldehyde + H2O + O2 -> indole 3-carboxylate + H2O2 [Bittner 2001]; 3,4-dihydroxybenzaldehyde + H2O + O2 -> 3,4-dihydroxybenzoate + H2O2 (38.2% of the rate with benzaldehyde) [Ibdah 2009]; benzaldehyde + H2O + O2 -> benzoic acid + H2O2 [Ibdah 2009, Srivastava 2017]; cinnamaldehyde + H2O + O2 -> cinnamic acid + H2O2 (44.2% of the rate with benzaldehyde) [Ibdah 2009]; indole 3-acetaldehyde + H2O + O2 -> indole 3-acetic acid + H2O2 (48.0% of the rate with benzaldehyde) [Ibdah 2009]; no substrate: citral, hexanal [Ibdah 2009]; p-anisaldehyde + H2O + O2 -> p-anisic acid + H2O2 (40.2% of the rate with benzaldehyde) [Ibdah 2009]; p-hydroxybenzaldehyde + H2O + O2 -> p-hydroxybenzoate + H2O2 (54.8% of the rate with benzaldehyde) [Ibdah 2009]; vanillin + H2O + O2 -> vanillic acid + H2O2 (43.3% of the rate with benzaldehyde) [Ibdah 2009]; 1-naphthaldehyde + H2O + O2 -> 1-naphthalene carboxylic acid + H2O2 [Srivastava 2017]; 4-hydroxyl-2-nonenal + H2O + O2 -> 4-hydroxy-2-nonenoate + H2O2 [Srivastava 2017]; acrolein + H2O + O2 -> acrylic acid + H2O2 [Srivastava 2017]; cinnamaldehyde + H2O + O2 -> cinnamic acid + H2O2 [Srivastava 2017]; citral + H2O + O2 -> (2E)-3,7-dimethylocta-2,6-dienoic acid + H2O2 [Srivastava 2017]; dodecyl aldehyde + H2O + O2 -> dodecanoic acid + H2O2 [Srivastava 2017]; hexanal + H2O + O2 -> hexanoic acid + H2O2 [Srivastava 2017]; indol-3-carboxyaldehyde + H2O + O2 -> indol-3-carboxylic acid + H2O2 [Srivastava 2017]; propionaldehyde + H2O + O2 -> propionic acid + H2O2 [Srivastava 2017]; vanillin + H2O + O2 -> vanillic acid + H2O2 [Srivastava 2017]
Cofactors in Arabidopsis thaliana: NAD+ (enzyme is able to oxidize benzaldehyde without NAD+, but its activity increases by 50% when the cofactor is added. Km value 0.0581 mM) [Ibdah 2009]
Metals and ions in Arabidopsis thaliana: Mo5+ [Seo 2000]
Inhibitors (-) in Arabidopsis thaliana: Cu2+ (1 mM, 95% inhibition) [Ibdah 2009]
KM in Arabidopsis thaliana: 0.0238 mM for benzaldehyde (partially purified protein, pH 7.0, 30°C) [Ibdah 2009]; 0.1039 mM for cinnamylaldehyde (partially purified protein, pH 7.0, 30°C) [Ibdah 2009]; 2.07 mM for Indole-3-acetaldehyde (partially purified protein, pH 7.0, 30°C) [Ibdah 2009]
kcat in Arabidopsis thaliana: 95.2 s-1 for benzaldehyde (partially purified protein, pH 7.0, 30°C) [Ibdah 2009]; 436.5 s-1 for cinnamylaldehyde (partially purified protein, pH 7.0, 30°C) [Ibdah 2009]; 1904 s-1 for Indole-3-acetaldehyde (partially purified protein, pH 7.0, 30°C) [Ibdah 2009]
Function in Arabidopsis thaliana: physiological function (exogenous application of several aldehydes to siliques in AAO4 knockout plants induces severe tissue damage and enhance malondialdehyde levels and senescence symptoms, but not in wild-type siliques. Abiotic stresses such as dark and ultraviolet C irradiation causes an increase in endogenous reactive carbonyl species and higher expression levels of senescence marker genes, leading to premature senescence of knockout siliques. In naturally senescent knockout siliques, higher endogenous reactive carbonyl species levels are associated with enhanced senescence molecular markers, chlorophyll degradation, and earlier seed shattering compared with the wild type) [Srivastava 2017]
Expression in Arabidopsis thaliana: up-regulated (expression is induced by hydrogen peroxide. Drastic drought imposed on rosette leaves results in a 19.5fold enhancement of Aao4 transcript) [Srivastava 2017]
Source tissue in Arabidopsis thaliana: seed (high and specific expression in developing seed) [Ibdah 2009]; leaf (drastic drought imposed on rosette leaves results in a 19.5fold enhancement of Aao4 transcript) [Srivastava 2017]; silique [Srivastava 2017]
Variants in Arabidopsis thaliana: plants homozygous for a null allele in AAO4 show a reduction of 30% to 45% in the total levels of benzoic acid in seeds as well as 7% to 9% and 32% to 38% decreases in the levels of 3-benzoyloxypropylglucosinolate and 4-benzoyloxybutylglucosinolate, respectively [Ibdah 2009]
Subunits in Arabidopsis thaliana: x * 147000, calculated [Srivastava 2017]
Molecular weight in Arabidopsis thaliana: 147000 Da [Srivastava 2017]
pH optimum in Arabidopsis thaliana: 7 [Ibdah 2009]
pH range in Arabidopsis thaliana: 6-9 (broad) [Ibdah 2009]
Temperature optimum in Arabidopsis thaliana: 30 °C (assay at) [Seo 2000]; 30 °C [Ibdah 2009]
Stability in Arabidopsis thaliana: recombinant enzyme inactivated by KCN treatment [Bittner 2001]
Cloning in Arabidopsis thaliana: expression in Pichia pastoris of the AOalpha gene [Bittner 2001]
Renaturation in Arabidopsis thaliana: after inactivation with KCN, anaerobic reconstitution by sulfide and dithionite were succesful [Bittner 2001]
Names used in Arabidopsis thaliana: AO [Bittner 2001, Seo 2000]; AOX1 [Garattini 2008]; AOX2 [Garattini 2008]; AOX4 [Garattini 2008]; Aao4 [Ibdah 2009, Srivastava 2017]

Protein in Methylobacillus sp.: studied in [Yasuhara 2002]
Substrates and products in Methylobacillus sp.: 2-ethylbutylaldehyde + H2O + O2 -> 2-ethylbutanoate + H2O2 (51% of activity with formaldehyde) [Yasuhara 2002]; acetaldehyde + H2O + O2 -> acetate + H2O2 (35% of activity with formaldehyde) [Yasuhara 2002]; acrolein + H2O + O2 -> acrylic acid + H2O2 (8% of activity with formaldehyde) [Yasuhara 2002]; benzaldehyde + H2O + O2 -> benzoate + H2O2 (130% of activity with formaldehyde) [Yasuhara 2002]; butylaldehyde + H2O + O2 -> butanoate + H2O2 (31% of activity with formaldehyde) [Yasuhara 2002]; cinnamaldehyde + H2O + O2 -> cinnamic acid + H2O2 (170% of activity with formaldehyde) [Yasuhara 2002]; citral + H2O + O2 -> (2E)-3,7-dimethylocta-2,6-dienoic acid + H2O2 (210% of activity with formaldehyde) [Yasuhara 2002]; crotonaldehyde + H2O + O2 -> crotonic acid + H2O2 (61% of activity with formaldehyde) [Yasuhara 2002]; decylaldehyde + H2O + O2 -> decanoate + H2O2 (41% of activity with formaldehyde) [Yasuhara 2002]; DL-glyceraldehyde + H2O + O2 -> DL-glycerate + H2O2 (28% of activity with formaldehyde) [Yasuhara 2002]; formaldehyde + H2O + O2 -> formate + H2O2 [Yasuhara 2002]; glutaraldehyde + H2O + O2 -> glutarate + H2O2 (18% of activity with formaldehyde) [Yasuhara 2002]; heptylaldehyde + H2O + O2 -> heptanoate + H2O2 (76% of activity with formaldehyde) [Yasuhara 2002]; hexylaldehyde + H2O + O2 -> hexanoate + H2O2 (74% of activity with formaldehyde) [Yasuhara 2002]; indol-3-carboxyaldehyde + H2O + O2 -> indol-3-carboxylic acid + H2O2 (20% of activity with formaldehyde) [Yasuhara 2002]; octylaldehyde + H2O + O2 -> octanoate + H2O2 (64% of activity with formaldehyde) [Yasuhara 2002]; p-anisaldehyde + H2O + O2 -> p-anisic acid + H2O2 (180% of activity with formaldehyde) [Yasuhara 2002]; p-hydroxybenzaldehyde + H2O + O2 -> p-hydroxybenzoate + H2O2 (200% of activity with formaldehyde) [Yasuhara 2002]; phenylacetaldehyde + H2O + O2 -> phenylacetate + H2O2 (26% of activity with formaldehyde) [Yasuhara 2002]; propionaldehyde + H2O + O2 -> propionate + H2O2 (23% of activity with formaldehyde) [Yasuhara 2002]; salicylaldehyde + H2O + O2 -> salicylic acid + H2O2 (22% of activity with formaldehyde) [Yasuhara 2002]; valeraldehyde + H2O + O2 -> valerate + H2O2 (56% of activity with formaldehyde) [Yasuhara 2002]; veratraldehyde + H2O + O2 -> veratranoate + H2O2 (120% of activity with formaldehyde) [Yasuhara 2002]
Inhibitors (-) in Methylobacillus sp.: p-chloromercuribenzoate (1 mM, 88% inhibition) [Yasuhara 2002]
KM in Methylobacillus sp.: 0.07 mM for Salicylaldehyde (37°C, pH 7.0) [Yasuhara 2002]; 0.12 mM for citral (37°C, pH 7.0) [Yasuhara 2002]; 0.48 mM for acrolein (37°C, pH 7.0) [Yasuhara 2002]; 0.57 mM for 2-ethylbutylaldehyde (37°C, pH 7.0) [Yasuhara 2002]; 1.4 mM for acetaldehyde (37°C, pH 7.0) [Yasuhara 2002]; 1.8 mM for hexylaldehyde (37°C, pH 7.0) [Yasuhara 2002]; 4.2 mM for formaldehyde (37°C, pH 7.0) [Yasuhara 2002]
Subunits in Methylobacillus sp.: trimer (1 * 88000 + 1 * 38000 + 1 * 18000, SDS-PAGE) [Yasuhara 2002]
Molecular weight in Methylobacillus sp.: 18000 Da (1 * 88000 + 1 * 38000 + 1 * 18000, SDS-PAGE) [Yasuhara 2002]; 38000 Da (1 * 88000 + 1 * 38000 + 1 * 18000, SDS-PAGE) [Yasuhara 2002]; 88000 Da (1 * 88000 + 1 * 38000 + 1 * 18000, SDS-PAGE) [Yasuhara 2002]; 142000 Da (gel filtration) [Yasuhara 2002]
pH optimum in Methylobacillus sp.: 3-4 [Yasuhara 2002]
pH range in Methylobacillus sp.: 3-10 (approx. 40% of maximal activity at pH 10) [Yasuhara 2002]
Temperature optimum in Methylobacillus sp.: 50 °C [Yasuhara 2002]
Temperature range in Methylobacillus sp.: 25-70 °C (approx. 50% of maximal activity at 25°C and 70°C, respectively) [Yasuhara 2002]
pH stability in Methylobacillus sp.: 3-5 (no loss of activity after 15 min at 55°C) [Yasuhara 2002]; 10 (approx. 40% loss of activity after 15 min at 55°C) [Yasuhara 2002]
Thermal stability in Methylobacillus sp.: 60 °C (approx. 10% loss of activity after 15 min at pH 7.0) [Yasuhara 2002]; 70 °C (approx. 50% loss of activity after 15 min at pH 7.0) [Yasuhara 2002]; 80 °C (approx. 85% loss of activity after 15 min at pH 7.0) [Yasuhara 2002]
Names used in Methylobacillus sp.: ALOD [Yasuhara 2002]

Protein in Streptomyces moderatus: studied in [Yasuhara 2002]
Substrates and products in Streptomyces moderatus: 2-ethylbutylaldehyde + H2O + O2 -> 2-ethylbutanoate + H2O2 (170% of activity with formaldehyde) [Yasuhara 2002]; acetaldehyde + H2O + O2 -> acetate + H2O2 (170% of activity with formaldehyde) [Yasuhara 2002]; acrolein + H2O + O2 -> acrylic acid + H2O2 (130% of activity with formaldehyde) [Yasuhara 2002]; benzaldehyde + H2O + O2 -> benzoate + H2O2 (410% of activity with formaldehyde) [Yasuhara 2002]; butylaldehyde + H2O + O2 -> butanoate + H2O2 (260% of activity with formaldehyde) [Yasuhara 2002]; cinnamaldehyde + H2O + O2 -> cinnamic acid + H2O2 (410% of activity with formaldehyde) [Yasuhara 2002]; citral + H2O + O2 -> (2E)-3,7-dimethylocta-2,6-dienoic acid + H2O2 (430% of activity with formaldehyde) [Yasuhara 2002]; crotonaldehyde + H2O + O2 -> crotonic acid + H2O2 (340% of activity with formaldehyde) [Yasuhara 2002]; decylaldehyde + H2O + O2 -> decanoate + H2O2 (400% of activity with formaldehyde) [Yasuhara 2002]; DL-glyceraldehyde + H2O + O2 -> DL-glycerate + H2O2 (73% of activity with formaldehyde) [Yasuhara 2002]; formaldehyde + H2O + O2 -> formate + H2O2 [Yasuhara 2002]; glutaraldehyde + H2O + O2 -> glutarate + H2O2 (20% of activity with formaldehyde) [Yasuhara 2002]; heptylaldehyde + H2O + O2 -> heptanoate + H2O2 (480% of activity with formaldehyde) [Yasuhara 2002]; hexylaldehyde + H2O + O2 -> hexanoate + H2O2 (430% of activity with formaldehyde) [Yasuhara 2002]; indol-3-carboxyaldehyde + H2O + O2 -> indol-3-carboxylic acid + H2O2 (100% of activity with formaldehyde) [Yasuhara 2002]; octylaldehyde + H2O + O2 -> octanoate + H2O2 (430% of activity with formaldehyde) [Yasuhara 2002]; p-anisaldehyde + H2O + O2 -> p-anisic acid + H2O2 (500% of activity with formaldehyde) [Yasuhara 2002]; p-hydroxybenzaldehyde + H2O + O2 -> p-hydroxybenzoate + H2O2 (320% of activity with formaldehyde) [Yasuhara 2002]; phenylacetaldehyde + H2O + O2 -> phenylacetate + H2O2 (230% of activity with formaldehyde) [Yasuhara 2002]; propionaldehyde + H2O + O2 -> propionate + H2O2 (220% of activity with formaldehyde) [Yasuhara 2002]; salicylaldehyde + H2O + O2 -> salicylic acid + H2O2 (260% of activity with formaldehyde) [Yasuhara 2002]; valeraldehyde + H2O + O2 -> valerate + H2O2 (350% of activity with formaldehyde) [Yasuhara 2002]; veratraldehyde + H2O + O2 -> veratranoate + H2O2 (610% of activity with formaldehyde) [Yasuhara 2002]
Inhibitors (-) in Streptomyces moderatus: p-chloromercuribenzoate (1 mM, 90% inhibition) [Yasuhara 2002]
KM in Streptomyces moderatus: 0.06 mM for citral (37°C, pH 7.0) [Yasuhara 2002]; 0.13 mM for acetaldehyde (37°C, pH 7.0) [Yasuhara 2002]; 0.26 mM for hexylaldehyde (37°C, pH 7.0) [Yasuhara 2002]; 0.34 mM for Salicylaldehyde (37°C, pH 7.0) [Yasuhara 2002]; 0.74 mM for acrolein (37°C, pH 7.0) [Yasuhara 2002]; 2.2 mM for 2-ethylbutylaldehyde (37°C, pH 7.0) [Yasuhara 2002]; 3.6 mM for formaldehyde (37°C, pH 7.0) [Yasuhara 2002]
Subunits in Streptomyces moderatus: trimer (1 * 86000 + 1 * 37000 + 1 * 23000, SDS-PAGE) [Yasuhara 2002]
Molecular weight in Streptomyces moderatus: 23000 Da (1 * 86000 + 1 * 37000 + 1 * 23000, SDS-PAGE) [Yasuhara 2002]; 37000 Da (1 * 86000 + 1 * 37000 + 1 * 23000, SDS-PAGE) [Yasuhara 2002]; 86000 Da (1 * 86000 + 1 * 37000 + 1 * 23000, SDS-PAGE) [Yasuhara 2002]; 148000 Da (gel filtration) [Yasuhara 2002]
pH optimum in Streptomyces moderatus: 5-6 [Yasuhara 2002]
pH range in Streptomyces moderatus: 4.1-10 (approx. 5% of maximal activity at pH 4.0, approx. 10% of maximal activity at pH 10) [Yasuhara 2002]
Temperature optimum in Streptomyces moderatus: 30 °C [Yasuhara 2002]
Temperature range in Streptomyces moderatus: 25-70 °C (approx. 50% of maximal activity at 50°C, approx. 20% of maximal activity at 70°C) [Yasuhara 2002]
pH stability in Streptomyces moderatus: 4 (complete loss of activity after 15 min at 55°C) [Yasuhara 2002]; 5-9 (no loss of activity after 15 min at 55°C) [Yasuhara 2002]; 11 (complete loss of activity after 15 min at 55°C) [Yasuhara 2002]
Thermal stability in Streptomyces moderatus: 70 °C (less than 10% loss of activity after 15 min at pH 7.0) [Yasuhara 2002]; 80 °C (approx. 40% loss of activity after 15 min at pH 7.0) [Yasuhara 2002]
Names used in Streptomyces moderatus: ALOD [Yasuhara 2002]

Protein in Zea mays: studied in [Koshiba 1996]; AO1 (O23887), AO2 (O23888) [Garattini 2008]
Substrates and products in Zea mays: acetaldehyde + H2O + O2 <=> acetate + H2O2 [Koshiba 1996]; benzaldehyde + H2O + O2 -> benzoic acid + H2O2 (2,6-dichlorophenol-indophenol also as electron acceptor) [Koshiba 1996]; butyraldehyde + H2O + O2 <=> butanoate + H2O2 [Koshiba 1996]; indole 3-acetaldehyde + H2O + O2 -> indole 3-acetic acid + H2O2 (2,6-dichlorophenol-indophenol also as electron acceptor) [Koshiba 1996]; indole 3-carbaldehyde + H2O + O2 -> indole 3-carboxylate + H2O2 (2,6-dichlorophenol-indophenol also as electron acceptor) [Koshiba 1996]; 3(4,5-dimethylthiazolyl-2)2,5-diphenyltetrazolium-bromide, ferricyanide and cytochrome c can also act as electron acceptors, the latter two are not so efficient [Koshiba 1996]; phenylacetaldehyde + H2O + O2 -> phenylacetic acid + H2O2 (2,6-dichlorophenol-indophenol as electron acceptor) [Koshiba 1996]; propionaldehyde + H2O + O2 <=> propionate + H2O2 [Koshiba 1996]; protocatechualdehyde + H2O + O2 -> protocatechuic acid + H2O2 (2,6-dichlorophenol-indophenol also as electron acceptor) [Koshiba 1996]
Cofactors in Zea mays: FAD [Koshiba 1996]
Metals and ions in Zea mays: Fe2+ [Koshiba 1996]; Mo5+ [Koshiba 1996]
Inhibitors (-) in Zea mays: 2-mercaptoethanol (40% inhibition at 5 mM) [Koshiba 1996]; iodoacetate (31% inhibition at 1 mM) [Koshiba 1996]; p-chloromercuribenzoic acid (61% inhibition at 0.05 mM) [Koshiba 1996]
KM in Zea mays: 0.0015 mM for benzaldehyde (O2 as electron acceptor) [Koshiba 1996]; 0.0029 mM for Protocatechualdehyde (O2 as electron acceptor) [Koshiba 1996]; 0.0032 mM for Indole-3-acetaldehyde (O2 as electron acceptor) [Koshiba 1996]; 0.0045 mM for Indole-3-aldehyde (O2 as electron acceptor) [Koshiba 1996]; 0.005 mM for benzaldehyde (2,6-dichlorophenol-indophenol as electron acceptor) [Koshiba 1996]; 0.005 mM for Indole-3-acetaldehyde (2,6-dichlorophenol-indophenol as electron acceptor) [Koshiba 1996]; 0.014 mM for Indole-3-aldehyde (2,6-dichlorophenol-indophenol as electron acceptor) [Koshiba 1996]; 0.026 mM for Butyraldehyde (2,6-dichlorophenol-indophenol as electron acceptor) [Koshiba 1996]; 0.026 mM for Protocatechualdehyde (2,6-dichlorophenol-indophenol as electron acceptor) [Koshiba 1996]; 0.074 mM for propionaldehyde (2,6-dichlorophenol-indophenol as electron acceptor) [Koshiba 1996]; 0.25 mM for phenylacetaldehyde (2,6-dichlorophenol-indophenol as electron acceptor) [Koshiba 1996]; 0.345 mM for acetaldehyde (2,6-dichlorophenol-indophenol as electron acceptor) [Koshiba 1996]
Specific activity in Zea mays: 0.137 µmol/min/mg [Koshiba 1996]
Source tissue in Zea mays: coleoptile [Koshiba 1996]
Subunits in Zea mays: dimer (alpha2, 2 * 150000, SDS-PAGE) [Koshiba 1996]
Molecular weight in Zea mays: 150000 Da (alpha2, 2 * 150000, SDS-PAGE) [Koshiba 1996]; 300000 Da (gel filtration) [Koshiba 1996]
pH optimum in Zea mays: 7.4 (assay at) [Koshiba 1996]
pH range in Zea mays: 7-8 [Koshiba 1996]
Temperature optimum in Zea mays: 30 °C (assay at) [Koshiba 1996]
Thermal stability in Zea mays: 60-70 °C (relatively stable) [Koshiba 1996]; 100 °C (after 5 min complete activity loss) [Koshiba 1996]
Storage in Zea mays: -30°C, 20 mM Tris-HCl buffer, pH 8.0 [Koshiba 1996]
Organic solvents in Zea mays: Methanol (27% activity with 2% v/v methanol) [Koshiba 1996]
Names used in Zea mays: AO [Koshiba 1996]; AOX1 [Garattini 2008]; AOX2 [Garattini 2008]

Protein in Amyelois transitella: S5FPI8 (navel orangeworm) [Choo 2013]
Substrates and products in Amyelois transitella: (2E)-hex-2-enal + H2O + O2 -> (2E)-hex-2-enoic acid + H2O2 [Choo 2013]; (2E)-non-2-enal + H2O + O2 -> (2E)-non-2-enoic acid + H2O2 [Choo 2013]; acetaldehyde + H2O + O2 -> acetic acid + H2O2 [Choo 2013]; acrolein + H2O + O2 -> ? (results indicate that AtraAOX2 also functions as a xenobiotic-degrading enzyme) [Choo 2013]; benzaldehyde + H2O + O2 -> benzoic acid + H2O2 [Choo 2013]; citral + H2O + O2 -> (2E)-3,7-dimethylocta-2,6-dienoic acid + H2O2 (low AtraAOX2 activity) [Choo 2013]; heptanal + H2O + O2 -> heptanoic acid + H2O2 [Choo 2013]; hexanal + H2O + O2 -> hexanoic acid + H2O2 [Choo 2013]; AtraAOX2 shows strong activity on aldehyde substrates derived from plants, but weak activity on Z11Z1316Ald, AtraAOX2 does not degrade the carbamate insecticide aldicarb [Choo 2013]; nonanal + H2O + O2 -> nonanoic acid + H2O2 [Choo 2013]; propanal + H2O + O2 -> propanoic acid + H2O2 (highest AtraAOX2 activity) [Choo 2013]; vanillin + H2O + O2 -> vanillic acid + H2O2 (low AtraAOX2 activity) [Choo 2013]; xanthine + H2O + O2 -> ? + H2O2 (lowest AtraAOX2 activity) [Choo 2013]; Z11Z13-16Ald + H2O + O2 -> ? + H2O2 (low AtraAOX2 activity) [Choo 2013]
Inhibitors (-) in Amyelois transitella: 2,4-dinitrophenol (50 microM, 41.7% residual AtraAOX2 activity) [Choo 2013]; 4-hydroxymercuribenzoate (50 microM, 55.3% residual AtraAOX2 activity) [Choo 2013]; antimycin A (10 microM, 45.6% residual AtraAOX2 activity) [Choo 2013]; beta-ecdysone (50 microM, 30.1% residual AtraAOX2 activity) [Choo 2013]; beta-estradiol (50 microM, 60.2% residual AtraAOX2 activity) [Choo 2013]; Digitonin (125 microM, 69.9% residual AtraAOX2 activity) [Choo 2013]; ethanol (2% (v/v), 62.1% residual AtraAOX2 activity) [Choo 2013]; Isopropanol (2% (v/v), 67.9% residual AtraAOX2 activity) [Choo 2013]; menadione (100 microM, 63.1% residual AtraAOX2 activity) [Choo 2013]; methanol (2% (v/v), 33.9% residual AtraAOX2 activity) [Choo 2013]; hydroquinone and sodium deoxycholate have no inhibitory effect [Choo 2013]; potassium cyanide (1 mM, 71.8% residual AtraAOX2 activity) [Choo 2013]; Quinacrine (1 mM, 34.9% residual AtraAOX2 activity) [Choo 2013]; rotenone (10 microM, 89.3% residual AtraAOX2 activity) [Choo 2013]; Sodium azide (5 mM, 52.4% residual AtraAOX2 activity) [Choo 2013]; Triton X-100 (0.01% (v/v), 71.8% residual AtraAOX2 activity) [Choo 2013]
Function in Amyelois transitella: physiological function (AtraAOX2 could be involved in detoxifying plant-derived toxic aldehydes and aldehyde-containing pesticides) [Choo 2013]
Source tissue in Amyelois transitella: antenna (male and female) [Choo 2013]
Subunits in Amyelois transitella: homodimer (2 * 140000, SDS-PAGE) [Choo 2013]
Molecular weight in Amyelois transitella: 140000 Da (SDS-PAGE, AtraAOX2 monomer still shows strong activity) [Choo 2013]; 280000 Da (Western blot analysis) [Choo 2013]
pH optimum in Amyelois transitella: 8 (enzyme activity tested with three different buffers at pH 8, but no significant difference observed) [Choo 2013]
pH range in Amyelois transitella: 4-8 [Choo 2013]
Thermal stability in Amyelois transitella: 20-60 °C (relatively stable from 20 to 60°C but activity drops dramatically at 70°C, AtraAOX2 preheated at 60°C, shows biphasic inactivation, with a rapid decrease from 0 to 10 min, and monotonous decrease thereafter, with an estimated half-life of 33 min) [Choo 2013]
Cloning in Amyelois transitella: expression of recombinant AtraAOX2 with His6-tag at the C-terminal end in a baculovirus expression system [Choo 2013]
Purification in Amyelois transitella: by Ni-NTA column chromatography [Choo 2013]
Names used in Amyelois transitella: antennae-specific aldehyde oxidase [Choo 2013]; AtraAOX2 [Choo 2013]

Protein in Bos taurus: AOX1 (P48034) [Calzi 1995, Garattini 2008, Graessler 2007]; studied in [Cabre 1987, Takahashi 1979]
Natural substrates and products in Bos taurus: enzyme plays an important role in the biotransformation of drugs and xenobiotics, e.g. antiviral, antimalarial and antitumour compounds and nicotine [Calzi 1995]
Substrates and products in Bos taurus: phenanthridine + H2O + O2 -> 6-phenantridone + H2O2 [Calzi 1995]; acetaldehyde + H2O + O2 -> acetic acid + H2O2 (2,6-dichlorophenol-indophenol as electron acceptor) [Cabre 1987]; benzaldehyde + H2O + O2 -> benzoic acid + H2O2 (2,6-dichlorophenol-indophenol also as electron acceptor) [Cabre 1987]; chloroacetaldehyde + H2O + O2 -> chloroacetic acid + H2O2 (2,6-dichlorophenol-indophenol as electron acceptor) [Cabre 1987]; crotonaldehyde + H2O + O2 -> crotonic acid + H2O2 (2,6-dichlorophenol-indophenol as electron acceptor) [Cabre 1987]; formaldehyde + H2O + O2 -> formic acid + H2O2 (2,6-dichlorophenol-indophenol as electron acceptor) [Cabre 1987]; furfural + H2O + O2 -> 2-furoic acid + H2O2 (2,6-dichlorophenol-indophenol as electron acceptor) [Cabre 1987]; propionaldehyde + H2O + O2 -> propionic acid + H2O2 (2,6-dichlorophenol-indophenol as electron acceptor) [Cabre 1987]; acetaldehyde + H2O + O2 -> acetic acid + H2O2 [Takahashi 1979]; butanal + H2O + O2 -> butyric acid + H2O2 [Takahashi 1979]; hexanal + H2O + O2 => hexanoic acid + H2O2 [Takahashi 1979]
Cofactors in Bos taurus: FAD [Calzi 1995]; molybdopterin [Calzi 1995]
Metals and ions in Bos taurus: Fe2+ [Calzi 1995]; Mo5+ [Calzi 1995]
Inhibitors (-) in Bos taurus: menadione [Calzi 1995]; menadione (complete inhibition at 0.1 mM) [Takahashi 1979]
Specific activity in Bos taurus: 1.84 µmol/min/mg [Calzi 1995]
Source tissue in Bos taurus: liver [Calzi 1995, Cabre 1987]; lung [Calzi 1995]; detectable amounts of enzyme also in eye, kidney, thymus, testis, duodenum, heart and esophagus [Calzi 1995]; spleen [Calzi 1995]; liver (AOX1 is expressed at high levels) [Garattini 2008]; lung (AOX1 is expressed at high levels) [Garattini 2008]; spleen (AOX1 is expressed at high levels) [Garattini 2008]; liver (most prominent) [Graessler 2007]
Subunits in Bos taurus: dimer (alpha2, 2 * 150000, SDS-PAGE) [Calzi 1995]
Molecular weight in Bos taurus: 150000 Da (alpha2, 2 * 150000, SDS-PAGE) [Calzi 1995]; 300000 Da (gel filtration) [Calzi 1995]; 222000 Da (gel filtration) [Cabre 1987]
pH optimum in Bos taurus: 7.8 [Cabre 1987]
Temperature optimum in Bos taurus: 25 °C [Calzi 1995]
Storage in Bos taurus: 4°C, 25 mM Tris-HCl buffer, pH 8.2, 19 days, 100% activity retained [Cabre 1987]; ammonium ions, DTT and FAD protect against inactivation during storage [Takahashi 1979]
Names used in Bos taurus: AO [Calzi 1995]; AOX [Takahashi 1979]; aldehyde oxidase 1 [Garattini 2008, Graessler 2007]; AOX1 [Garattini 2008, Graessler 2007]

Protein in Streptomyces rimosus: strain ATCC10970, enzyme belongs to xanthine oxidase family [Uchida 2006]
Substrates and products in Streptomyces rimosus: acetaldehyde + H2O + O2 -> acetic acid + H2O2 [Uchida 2006]; benzaldehyde + H2O + O2 -> benzoic acid + H2O2 [Uchida 2006]; formaldehyde + H2O + O2 -> formic acid + H2O2 [Uchida 2006]; glutaraldehyde + H2O + O2 -> ? + H2O2 [Uchida 2006]; glyoxal + H2O + O2 -> ? + H2O2 [Uchida 2006]; m-tolualdehyde + H2O + O2 -> m-methylbenzoic acid + H2O2 [Uchida 2006]; no activities toward N1-methylnicotinamide, quinoline, xanthine, methanol, and ethanol [Uchida 2006]; n-heptanal + H2O + O2 -> n-heptanoic acid + H2O2 [Uchida 2006]; n-hexanal + H2O + O2 -> n-hexanoic acid + H2O2 [Uchida 2006]; n-pentanal + H2O + O2 -> n-pentanoic acid + H2O2 [Uchida 2006]; o-tolualdehyde + H2O + O2 -> o-methylbenzoic acid + H2O2 [Uchida 2006]; p-tolualdehyde + H2O + O2 -> p-methylbenzoic acid + H2O2 [Uchida 2006]; salicylaldehyde + H2O + O2 -> salicylic acid + H2O2 [Uchida 2006]; vanillin + H2O + O2 -> vanillic acid + H2O2 [Uchida 2006]
KM in Streptomyces rimosus: 0.6 mM for Glutaraldehyde (pH 7.0, 30°C) [Uchida 2006]; 0.73 mM for n-Heptanal (pH 7.0, 30°C) [Uchida 2006]; 0.8 mM for n-hexanal (pH 7.0, 30°C) [Uchida 2006]; 1.4 mM for p-tolualdehyde (pH 7.0, 30°C) [Uchida 2006]; 1.5 mM for n-Pentanal (pH 7.0, 30°C) [Uchida 2006]; 1.8 mM for m-tolualdehyde (pH 7.0, 30°C) [Uchida 2006]; 2.2 mM for benzaldehyde (pH 7.0, 30°C) [Uchida 2006]; 3.8 mM for acetaldehyde (pH 7.0, 30°C) [Uchida 2006]; 3.8 mM for Glyoxal (pH 7.0, 30°C) [Uchida 2006]; 4.8 mM for o-tolualdehyde (pH 7.0, 30°C) [Uchida 2006]; 5.2 mM for Salicylaldehyde (pH 7.0, 30°C) [Uchida 2006]; 6 mM for Vanillin (pH 7.0, 30°C) [Uchida 2006]; 8.8 mM for formaldehyde (pH 7.0, 30°C) [Uchida 2006]
Specific activity in Streptomyces rimosus: 21.4 µmol/min/mg (pH 7.0, 30°C) [Uchida 2006]
Localisation in Streptomyces rimosus: soluble [Uchida 2006]
Subunits in Streptomyces rimosus: heterotrimer (1 * 79000, 1 * 39000, 1 * 23000, SDS-PAGE) [Uchida 2006]
Molecular weight in Streptomyces rimosus: 23000 Da (1 * 79000, 1 * 39000, 1 * 23000, SDS-PAGE) [Uchida 2006]; 39000 Da (1 * 79000, 1 * 39000, 1 * 23000, SDS-PAGE) [Uchida 2006]; 79000 Da (1 * 79000, 1 * 39000, 1 * 23000, SDS-PAGE) [Uchida 2006]; 150000 Da (gel filtration) [Uchida 2006]
pH optimum in Streptomyces rimosus: 7 [Uchida 2006]
Temperature optimum in Streptomyces rimosus: 30 °C [Uchida 2006]
pH stability in Streptomyces rimosus: 6-9 (stable within this range) [Uchida 2006]
Thermal stability in Streptomyces rimosus: 70 °C (stable below for at least 30 min) [Uchida 2006]

Protein in Bombyx mori: AOX1 (A8TUB4), AOX2 (A8TUC0) (AOX1 (A8TUB4): Nistari strain; AOX2 (A8TUC0): Nistari strain) [Pelletier 2007]; Q17209 (cf. EC 1.17.1.4) [Takei 2019]; A0A1U9X1S0 [Zhang 2020]
Substrates and products in Bombyx mori: bombykal + H2O + O2 -> ? [Pelletier 2007]; indole-3-acetaldehyde + H2O + O2 -> indole-3-acetic acid + H2O2 [Takei 2019]; benzaldehyde + H2O + O2 -> benzoic acid + H2O2 [Zhang 2020]; heptanal + H2O + O2 -> heptanoic acid + H2O2 [Zhang 2020]; propanal + H2O + O2 -> propanoic acid + H2O2 [Zhang 2020]; salicylaldehyde + H2O + O2 -> salicylic acid + H2O2 [Zhang 2020]; vanillin + H2O + O2 -> vanillic acid + H2O2 [Zhang 2020]
Cofactors in Bombyx mori: FAD [Pelletier 2007, Takei 2019, Zhang 2020]; molybdopterin (protein contains a molybdopterin-binding domain) [Takei 2019]; [2Fe-2S]-center (protein contains 2 2Fe-2S iron-sulfur-cluster-binding domains) [Takei 2019]; 2Fe-2S-center (protein contains two [2Fe-2S] redox centers) [Zhang 2020]; molybdenum cofactor (protein contains a molybdenum cofactor-binding domain) [Zhang 2020]
Metals and ions in Bombyx mori: Fe2+ [Pelletier 2007]; Molybdenum [Pelletier 2007]
KM in Bombyx mori: 0.14 mM for Indole-3-acetaldehyde (pH 8, 25°C) [Takei 2019]
Specific activity in Bombyx mori: 0.697 µmol/min/mg (substrate indole-3-acetalaldehyde, pH 8, 25°C) [Takei 2019]
Function in Bombyx mori: metabolism (IAO1 causes the nonenzymatic conversion of tryptophan to indole-3-acetaldehyde and the enzymatic conversion of indole-3-acetalaldehyde to indole-3-acetic acid) [Takei 2019]
Source tissue in Bombyx mori: antenna (AOX1 appears to be strongly expressed in antennae of both sexes, whereby intensities are clearly higher in male than in female antennae. It is predominantly expressed at the end of the pupal stage and during adult life. AOX1 is restricted to the sensilla side of the antennal branch) [Pelletier 2007]; antenna (AOX2 appears to be strongly expressed in antennae of both sexes, whereby intensities are clearly higher in male than in female antennae. It is predominantly expressed at the end of the pupal stage and during adult life. AOX2 is restricted to the sensilla side of the antennal branch. AOX2 is associated in males with the bombykalsensitive sensilla) [Pelletier 2007]; pheromone gland (AOX1 slightly expressed) [Pelletier 2007]; silk gland [Takei 2019]; pheromone gland (high expression level) [Zhang 2020]
Subunits in Bombyx mori: dimer (2 * 130000, SDS-PAGE) [Takei 2019]; x * 138000, calculated from sequence [Zhang 2020]
Molecular weight in Bombyx mori: 141800 Da (sequence analysis) [Pelletier 2007]; 143300 Da (sequence analysis) [Pelletier 2007]; 260000 Da (PAGE) [Takei 2019]
pH optimum in Bombyx mori: 9 [Takei 2019]
Temperature optimum in Bombyx mori: 40 °C [Takei 2019]
pI in Bombyx mori: 5.6 (calculated from sequence) [Zhang 2020]
Thermal stability in Bombyx mori: 70 °C (10 min, complete loss of activity) [Takei 2019]
Application in Bombyx mori: despite divergent evolution, AOXs from the molybdo-flavoenzyme family can share a common function in insects and vertebrates, i.e. the control of the duration and/or strength of olfactory stimuli [Pelletier 2007]
Names used in Bombyx mori: AOX1 [Pelletier 2007]; AOX2 [Pelletier 2007]; IAO1 [Takei 2019]

References:
[Bittner 2001] Bittner, F.; Oreb, M.; Mendel, R.R. ABA3 is a molybdenum cofactor sulfurase required for activation of aldehyde oxidase and xanthine dehydrogenase in Arabidopsis thaliana (2001), J. Biol. Chem., 276, 40381-40384.
[Seo 2000] Seo, M.; Peeters, A.J.M.; Koiwai, H.; Oritani, T.; Marion-Poll, A.; Zeevaart, J.A.D.; Koornneef, M.; Kamiya, Y.; Koshiba, T. The Arabidopsis aldehyde oxidase 3 (AAO3) gene product catalyzes the final step in abscisic acid biosynthesis in leaves (2000), Proc. Natl. Acad. Sci. USA, 97, 12908-12913.
[Koshiba 1996] Koshiba, T.; Saito, E.; Ono, N.; Yamamoto, N.; Sato, M. Purification and properties of flavin- and molybdenum-containing aldehyde oxidase from coleoptiles of maize (1996), Plant Physiol., 110, 781-789.
[Calzi 1995] Calzi, M.L.; Raviolo, C.; Ghibaudi, E.; de Gioia, L.; Salmona, M.; Cazzaniga, G.; Kurosaki, M.; Terao, M.; Garattini, E. Purification, cDNA cloning, and tissue distribution of bovine liver aldehyde oxidase (1995), J. Biol. Chem., 270, 31037-31045.
[Cabre 1987] Cabre, F.; Canela, E.I. Purification and properties of bovine liver aldehyde oxidase: comparison with xanthine oxidase (1987), Biochem. Soc. Trans., 15, 882-883.
[Takahashi 1979] Takahashi, N.; Sasaki, R.; Chiba, H. Enzymatic improvement of food flavor IV. Oxidation of aldehydes in soybean extracts by aldehyde oxidase (1979), Agric. Biol. Chem., 43, 2557-2561.
[Yasuhara 2002] Yasuhara, A.; Akiba-Goto, M.; Fujishiro, K.; Uchida, H.; Uwajima, T.; Aisaka, K. Production of aldehyde oxidases by microorganisms and their enzymatic properties (2002), J. Biosci. Bioeng., 94, 124-129.
[Uchida 2006] Uchida, H.; Okamura, Y.; Yamanaka, H.; Fukuda, T.; Haneda, S.; Aisaka, K.; Fujii, Y. Purification and some properties of an aldehyde oxidase from Streptomyces rimosus ATCC10970 (2006), World J. Microbiol. Biotechnol., 22, 469-474.
[Garattini 2008] Garattini, E.; Fratelli, M.; Terao, M. Mammalian aldehyde oxidases: genetics, evolution and biochemistry (2008), Cell. Mol. Life Sci., 65, 1019-1048.
[Pelletier 2007] Pelletier, J.; Bozzolan, F.; Solvar, M.; Francois, M.C.; Jacquin-Joly, E.; Maibeche-Coisne, M. Identification of candidate aldehyde oxidases from the silkworm Bombyx mori potentially involved in antennal pheromone degradation (2007), Gene, 404, 31-40.
[Graessler 2007] Graessler, J.; Fischer, S. The dual substrate specificity of aldehyde oxidase 1 for retinal and acetaldehyde and its role in ABCA1 mediated efflux (2007), Horm. Metab. Res., 39, 775-776.
[Ibdah 2009] Ibdah, M.; Chen, Y.T.; Wilkerson, C.G.; Pichersky, E. An aldehyde oxidase in developing seeds of Arabidopsis converts benzaldehyde to benzoic acid (2009), Plant Physiol., 150, 416-423.
[Choo 2013] Choo, Y.M.; Pelletier, J.; Atungulu, E.; Leal, W.S. Identification and characterization of an antennae-specific aldehyde oxidase from the navel orangeworm (2013), PLoS ONE, 8, e67794.
[Srivastava 2017] Srivastava, S.; Brychkova, G.; Yarmolinsky, D.; Soltabayeva, A.; Samani, T.; Sagi, M. Aldehyde oxidase 4 plays a critical role in delaying silique senescence by catalyzing aldehyde detoxification (2017), Plant Physiol., 173, 1977-1997.
[Takei 2019] Takei, M.; Kogure, S.; Yokoyama, C.; Kouzuma, Y.; Suzuki, Y. Identification of an aldehyde oxidase involved in indole-3-acetic acid synthesis in Bombyx mori silk gland (2019), Biosci. Biotechnol. Biochem., 83, 129-136 .
[Zhang 2020] Zhang, Y.; Yang, Y.; Shen, G.; Mao, X.; Jiao, M.; Lin, Y. Identification and characterization of aldehyde oxidase 5 in the pheromone gland of the silkworm (Lepidoptera Bombycidae) (2020), J. Insect Sci., 20, 31-41 .